Ifitm1: innate immunity interactions
Curated in InnateDB. Organism: Mus musculus.

- Bcl6 interacts with Ifitm1 (physical association; Ifitm1 dna). chromatin immunoprecipitation assay, macrophage, bone marrow, PMID 21106671